Reaction: Starch <=> alpha,alpha-Trehalose
KEGG reaction R09995

[Equation]
Starch <=> alpha,alpha-Trehalose

[Compounds]
* Starch (C00369, (C12H20O10)n)
* alpha,alpha-Trehalose (C01083, C12H22O11)

[Orthologs]
* isoamylase (ISA, treX, K01214): Arabidopsis DBE1, ISA1, ISA3
* maltooligosyltrehalose trehalohydrolase (treZ, glgZ, K01236)
* (1->4)-alpha-D-glucan 1-alpha-D-glucosylmutase (treY, glgY, K06044)

[Comment]
* multi-step reaction (see R11261+R01824+R11256)
